Heme signaling

Organism: Homo sapiens
Source: Reactome R-HSA-9707616; GO: heme metabolic process (GO:0042168)

Extracellular hemoglobin, a byproduct of hemolysis, can release its prosthetic heme groups upon oxidation. Blood plasma contains proteins that scavenge heme. It is estimated that about 2–8% of the heme released in plasma becomes ‘bioavailable’, being internalized by bystander cells. If the heme degradation capacity of a cell, represented by heme oxidase 1 and 2, cannot be ramped up sufficiently then heme signaling and reactivity puts cells under stress. Platelets are activated by heme, and macrophages switch to the inflammatory type (Donegan et al, 2019; Gouveia et al, 2019).
Free (labile) heme accumulates in the blood stream in great amounts under pathological conditions like viral infections and malaria, but also ARDS amd COPD. The locally affected cells' primary reaction is to upregulate heme oxidase 1 (HMOX1) expression. HMOX1 induction in these cells not only removes heme from circulation but also triggers a functional switch toward the anti-inflammatory phenotype (Vijayan et al, 2018). However, heme scavenging and degradation systems may get overwhelmed by the sheer amount of heme present.
Heme promotes platelet activation, complement activation, vasculitis, and thrombosis (Bourne et al, 2020; Merle et al, 2018). Heme was recognized to act as a danger signal, damage-associated molecular pattern (DAMP), or alarmin (Soares and Bozza, 2016) and was shown to activate Toll-like receptor 4 (TLR4) signaling (Figueiredo et al, 2007; Janciauskiene et al, 2020). It also has a role as corepressor in the circadian clock system (Ko and Takahashi, 2006). BACH1 is regulated by heme in a cell, thus placing heme as a signaling molecule in gene expression in higher eukaryotes. The regulation of BACH1 by heme may be important for the stress response in general (Suzuki et al, 2004).
Extracellular hemoglobin, a byproduct of hemolysis, can release its prosthetic heme groups uponoxidation. Due to the reactive nature of free heme, the blood plasma contains proteins that scavenge heme. It is estimated that about 2–8% of the heme released in plasma becomes ‘bioavailable’, being internalized by bystander cells. Failure of nearby cells to sufficientlymetabolize free heme can incite platelet activation, macrophage differentiation, and oxidative stress (Donegan et al, 2019; Gouveia et al, 2019).
References, PMID: 30092350, 32983129, 26741528, 16987893, 29925688, 32354867, 15175654, 28783254, 17502383, 29452096

Parent pathway: Cellular responses to stress

Steps, following the curated links (steps without a link are placed after those that make their inputs):

1. SLC46A1 transports hemes from extracellular region to cytosol
Equation: Hemes [extracellular region] -> Hemes [cytosol]
Enzyme or catalyst: SLC46A1 [plasma membrane], heme transmembrane transporter activity
Uptake of iron from meat happens mostly in the form of ferriheme (FeHM), and via the same transporter that is used for folate. The process is more effective than taking up iron ions (Shayeghi M et al, 2005). In general, heme transporters do not differentiate between ferroheme and ferriheme.
Where:
  Hemes = any of heme, FeHM
  heme = ferroheme b(2-)
  FeHM = ferriheme b
References, PMID: 16143108

2. PGRMC2 binds Hemes
Equation: Hemes [cytosol] + PGRMC2 [nuclear envelope] -> PGRMC2:Hemes [nuclear envelope]
Mitochondria-bound PGRMC1 transfers heme to ER-bound PGRMC2, which delivers heme to proteins in the ER and nucleus, including heme-responsive transcription factors such as Rev-Erbα (Parker et al, 2017; Galmozzi et al, 2020).
Where:
  PGRMC2:Hemes = complex of Hemes, PGRMC2
References, PMID: 31748741, 28111073
Followed by: step 3

3. PGRMC2:Hemes translocate to the nucleus
Equation: PGRMC2:Hemes [nuclear envelope] -> PGRMC2:Hemes [nucleoplasm]
PGRMC2 binds heme reversibly. Also, PGRMC2 can bind to AAAS, a subunit of the nuclear pore complex, suggesting nuclear import of the PGRMC2:heme complex through the NPC takes place (Jühlen et al, 2016; Parker et al, 2017; Galmozzi et al 2020).
References, PMID: 31748741, 28111073, 27754849
Followed by: step 4, step 9

4. PGRMC2:Hemes dissociates
Equation: PGRMC2:Hemes -> PGRMC2 + Hemes
Compartment: nucleoplasm
Free heme behaves differently in the nucleus, in the absence of PGRMC2. This implies that heme may separate from the PGRMC2:heme complex. The exact conditions under which dissociation might occur are unknown (Galmozzi et al, 2019).
References, PMID: 31748741

5. Hemes bind LY96
Equation: LY96 + Hemes -> Hemes:LY96
Compartment: extracellular region
Secreted LY96 (MD-2) is a large protein that confers lipopolysaccharide (LPS) sensitivity to Toll-like receptor 4 (TLR4). Hemes can bind to secreted LY96 at a different site than LPS, resulting in comparable TLR4 activation (Belcher et al, 2002; Visintin et al, 2001).
Where:
  Hemes:LY96 = complex of LY96, Hemes
References, PMID: 11593030, 32695117
Followed by: step 6

6. Hemes:LY96 activates TLR4
Equation: Hemes:LY96 [extracellular region] + 2xN4GlycoAsn-TLR4 [plasma membrane] -> TLR4:Hemes:LY96 [plasma membrane]
Hemes bind and activate TLR4 signaling at amino acids W23 and Y34 on LY96 (MD-2) (Belcher et al, 2002).
Where:
  2xN4GlycoAsn-TLR4: with N4-glycosyl-L-asparagine at 526, N4-glycosyl-L-asparagine at 575
  TLR4:Hemes:LY96 = complex of Hemes:LY96, 2xN4GlycoAsn-TLR4
References, PMID: 32695117

7. Hemes bind to CLEC1B dimer
Equation: Hemes [extracellular region] + CLEC1B dimer [plasma membrane] -> CLEC1B dimer:Hemes [plasma membrane]
Heme is an endogenous agonist for CLEC-2 (CLEC1B) leading to platelet activation through activation of integrin GPIIbIIIa at low concentrations and agglutination at high concentrations (Bourne et al, 2020).
Where:
  CLEC1B dimer = complex of 2 CLEC1B
  CLEC1B dimer:Hemes = complex of Hemes, CLEC1B dimer
References, PMID: 32354867

8. BACH1 binds MAFK
Equation: BACH1 + MAFK -> BACH1:MAFK
Compartment: nucleoplasm
Members of the small Maf family (MAFK, MAFF, and MAFG) can function as transcriptional activators or repressors, depending on the dimer compositions of their DNA binding forms. Transcription regulator protein BACH1 is a heterodimerization partner of MAFK (Oyake et al, 1996).
Where:
  BACH1:MAFK = complex of BACH1, MAFK
References, PMID: 8887638
Follows, from another pathway: BACH1 localizes to the nucleus (in Regulation of BACH1 activity)
Followed by: step 12, step 9
Leads on, in another pathway, to: FBXL17 binds BACH1:MAFK (in Regulation of BACH1 activity)

9. Hemes bind to BACH1:MAFK
Equation: BACH1:MAFK + Hemes -> BACH1:Hemes + MAFK
Compartment: nucleoplasm
Heme binds to four cysteine-proline motifs in the C-terminal region of BACH1 and inhibits the DNA-binding activity of BACH1-MAFK heterodimers resulting in HMOX1 induction. MAFK separates from the complex, and heme recruits nuclear exporters for BACH1 (Yoshida et al, 1988; Ogawa et al, 2001; Suzuki et al, 2004).
Where:
  BACH1:Hemes = complex of BACH1, Hemes
References, PMID: 11387216, 3345742, 15175654
Followed by: step 10

10. XPO1 (CRM1) binds to BACH1:Hemes
Equation: XPO1 + BACH1:Hemes -> XPO1:BACH1:Hemes
Compartment: nucleoplasm
A small but significant fraction of XPO1 (CRM1) binds to BACH1. Several cysteine–proline (CP) dipeptide sequence in BACH1 are involved in heme binding, they also contain a nuclear export signal. The simplest model is that this region is involved in a heme-regulated interaction with XPO1 that mediates nuclear export. While XPO1 bound to BACH1 in GST pull-down assays, the nature of this interaction has yet to be extensively characterized (Suzuki et al, 2004).
Where:
  XPO1:BACH1:Hemes = complex of XPO1, BACH1:Hemes
References, PMID: 15175654
Followed by: step 11

11. XPO1:BACH1:Hemes are transported out of the nucleus
Equation: XPO1:BACH1:Hemes [nucleoplasm] -> XPO1:BACH1:Hemes [cytosol]
Heme regulates transcription by affecting the nucleocytoplasmic shuttling of nuclear protein. Inhibition of heme synthesis enhances the nuclear accumulation of BACH1, whereas treating cells with hemin results in nuclear exclusion of BACH1. A specific region on BACH1 functions as a heme-regulated NES dependent on the exporter Crm1 (XPO1) (Suzuki et al, 2004).
References, PMID: 15175654

12. HMOX1 gene produces HMOX1 dimer
Equation: HMOX1 gene [nucleoplasm] -> HMOX1 dimer [endoplasmic reticulum membrane]
Positive regulators: p-NFE2L2:MAFK [nucleoplasm]
Inhibited by: BACH1:MAFK [nucleoplasm]
Transcription regulator protein BACH1 is a critical physiological repressor of heme oxygenase 1 (HMOX1). BACH1 binds to the multiple Maf recognition elements (MAREs) of HMOX1 enhancer MafK in vitro and represses its activity in vivo. BACH1 is inducible by hypoxia and IFN-gamma (Kitamuro et al, 2003; Sun et al, 2002).
NFE2L2 (nuclear factor erythroid 2-related factor 2) is a transcription factor that activates transcription of a battery of cytoprotective genes by binding to the ARE (antioxidant response element). It is considered not only as a cytoprotective factor regulating the expression of genes coding for anti-oxidant, anti-inflammatory and detoxifying proteins, but it is also a powerful modulator of species longevity. HMOX1 is one of the genes whose expression it activates (Huang et al, 2000; Reichard et al, 2007).
Where:
  HMOX1 dimer = complex of 2 HMOX1
  p-NFE2L2:MAFK = complex of MAFK, p-NFE2L2
  p-NFE2L2 = any of p-S,T-NFE2L2, p-S40-NFE2L2
  p-S,T-NFE2L2: with O-phospho-L-serine, O-phospho-L-threonine
  p-S40-NFE2L2: with O-phospho-L-serine at 40
References, PMID: 12356737, 12511571
Leads on, in another pathway, to: HM13 cleaves HMOX1 dimer (in Regulation of HMOX1 expression and activity); HMOX1 localizes to the mitochondrion (in Regulation of HMOX1 expression and activity); HMOX1 dimer, HMOX2 cleave heme (in Iron uptake and transport)

13. NRID1 gene produces NRID1
Equation: NR1D1 gene -> NR1D1
Compartment: nucleoplasm
Positive regulators: RORA:Coactivator:NR1D1 gene | p-BMAL1:p-CLOCK,NPAS2:NR1D1 gene
Inhibited by: NR1D1:heme:Corepressors:NR1D1 gene
The NR1D1 (REV-ERBA) gene is transcribed to yield mRNA and the mRNA is translated to yield NR1D1 protein (Miyajima et al. 1989, Adelmant et al. 1996, also inferred from mouse homologs). In mouse the Rev-erba gene shows circadian expression due to transactivation by the BMAL1:CLOCK (ARNTL:CLOCK) heterodimer. REV-ERBA binds the promoter of its own gene and represses its own expression (Adelmant et al. 1996).
As inferred from mouse, RORA binds RRE DNA elements and recruits the coactivators PGC-1alpha (PPARGC1A) and p300 (EP300, a histone acetylase). RORA binds the NR1D1 (REV-ERBA) promoter and activates transcription.
Activation of NR1D1 (REV-ERBA) expression by phosphorylated BMAL1:CLOCK (ARNTL:CLOCK) is inferred from mouse. NPAS2 is predicted to act redundantly with CLOCK.
Where:
  NR1D1:heme:Corepressors:NR1D1 gene = complex of NR1D1 (REV-ERBA):heme:Corepressor, NR1D1 gene
  NR1D1 (REV-ERBA):heme:Corepressor = complex of NCOR1, NR1D1 (REV-ERBA):heme, HDAC3
  NR1D1 (REV-ERBA):heme = complex of NR1D1, ferriheme b
  RORA:Coactivator:NR1D1 gene = complex of RORA:Coactivator, NR1D1 gene
  RORA:Coactivator = complex of RORA, NRIP1, PPARGC1A, EP300
  p-BMAL1:p-CLOCK,NPAS2:NR1D1 gene = complex of p-BMAL1:p-CLOCK,NPAS2, NR1D1 gene
  p-BMAL1:p-CLOCK,NPAS2 = complex of p-ARNTL (BMAL1), p-CLOCK,p-NPAS2
  p-ARNTL (BMAL1): with O-phospho-L-serine
  p-CLOCK,p-NPAS2 = any of p-CLOCK, p-NPAS2
  p-CLOCK: with O-phospho-L-serine
  p-NPAS2: with O-phospho-L-threonine
References, PMID: 2539258, 8622974
Follows, from another pathway: p-S90-BMAL1:p-T451,T461-CLOCK and coactivators bind the NR1D1 (REV-ERBA) gene (in Phosphorylated BMAL1:CLOCK (ARNTL:CLOCK) activates expression of core clock genes)
Followed by: step 20, step 16, step 14, step 18, step 22
Leads on, in another pathway, to: NR1D1 (REV-ERBA) binds heme, the ELOVL3 gene, and recruits corepressors (in RORA,B,C and NR1D1 (REV-ERBA) regulate gene expression)

14. NR1D1 (REV-ERBA) binds heme, the BMAL1 (ARNTL) gene, and recruits corepressors
Equation: NCOR1 + HDAC3 + NR1D1 + ARNTL gene (BMAL1) + ferriheme b -> NR1D1:heme:Corepressors:ARNTL gene
Compartment: nucleoplasm
NR1D1 (REV-ERBA) binds heme (Raghuram et al. 2007). The NR1D1:heme complex is then able to recruit the corepressors NCoR and HDAC3 (Phelan et al 2010). Corepressors do not bind NR1D1 in the absence of heme (Yin et al. 2007). NR1D1:heme binds a RRE element in the promoter of the ARNTL (BMAL1) gene, recruits corepressors, and represses transcription (Yin and Lazar 2007).
Where:
  NR1D1:heme:Corepressors:ARNTL gene = complex of NR1D1 (REV-ERBA):heme:Corepressor, ARNTL gene (BMAL1)
References, PMID: 18006707, 15761026, 20581824, 18037887

15. ARNTL gene produces ARNTL
Equation: ARNTL gene (BMAL1) [nucleoplasm] -> BMAL1 [cytosol]
Positive regulators: SIRT1 [nucleoplasm] | RORA:Coactivator:ARNTL gene [nucleoplasm]
Inhibited by: NR1D1:heme:Corepressors:ARNTL gene [nucleoplasm]
The ARNTL (BMAL1) gene is transcribed to yield mRNA and the mRNA is translated to yield ARNTL protein (Hogenesch et al. 1997, Ikeda et al. 1997, also inferred from mouse homologs). The ROR-alpha transcription factor binds the RORE element of the BMAL1 (ARNTL) promoter and activates transcription of the BMAL1 gene. The REV-ERBA transcription factor binds the same RORE element and represses transcription of the BMAL1 gene.
NR1D1 (REV-ERBA) binds to the same site in the promoter of the BMAL1 (ARNTL) gene as ROR-alpha (RORA). Whereas ROR-alpha activates transcription of BMAL1, REV-ERBA bound to heme recruits corepressors (NCoR and HDAC3) and inhibits transcription of BMAL1. Both REV-ERBA and ROR-alpha genes are targets of BMAL1:CLOCK/NPAS2 transactivation and they show alternating patterns of maximum protein levels, thus they give BMAL1 transcription circadian expression.
As inferred from mouse, RORA binds RRE DNA elements and recruits the coactivators PGC-1alpha (PPARGC1A), p300 (EP300, a histone acetylase), and NRIP1. Activation of BMAL1 (ARNTL) expression by ROR-alpha (RORA) is inferred from mouse. In mouse, Rora together with coactivators Ep300 and Ppargc1a bind the promoter of Bmal1 and activate transcription.
Where:
  RORA:Coactivator:ARNTL gene = complex of RORA:Coactivator, ARNTL gene (BMAL1)
References, PMID: 9079689, 9144434
Follows, from another pathway: RORA,B,C, EP300, PPARGC1A, NRIP1 bind BMAL1 (ARNTL) gene (in Expression of BMAL (ARNTL), CLOCK, and NPAS2)

16. NR1D1 (REV-ERBA) binds heme, the PPARGC1A gene, and recruits corepressors
Equation: NCOR1 + PPARGC1A gene + NR1D1 + HDAC3 + ferriheme b -> NR1D1:heme:Corepressors:PPARGC1A gene
Compartment: nucleoplasm
NR1D1 (REV-ERBA) binds heme and the promoter of the PGC-1alpha (PPARGC1A) gene (Wu et al. 2009). The REV-ERBA:heme complex recruits the corepressors NCoR and HDAC3 and represses transcription (Wu et al. 2009). PPARGC1A coactivates transcription by transcription factors to regulate genes such as PPARA, which is involved in mitochondrial biogenesis and energy metabolism (reviewed in .Desvergne and Wahli 1999, Sun et al. 2025).
Where:
  NR1D1:heme:Corepressors:PPARGC1A gene = complex of PPARGC1A gene, NR1D1 (REV-ERBA):heme:Corepressor
References, PMID: 10529898, 39513608, 19710360

17. PPARGC1A gene produces PPARGC1A
Equation: PPARGC1A gene -> PPARGC1A
Compartment: nucleoplasm
Positive regulators: MEF2C,D:PPARGC1A | p-PPARGC1A | p-S133-CREB1:CRTC1,2,3:PPARGC1A gene | p-T69,T71-ATF2
Inhibited by: NR1D1:heme:Corepressors:PPARGC1A gene
The PPARGC1A gene is transcribed to yield mRNA and the mRNA is translated to yield PPARGC1A protein (Larrouy et al. 1999, Knutti et al. 2000, Pilegaard et al. 2003). PPARGC1A protein functions as a coactivator of transcription factors and is located in the nucleus.
PGC-1alpha (PPARGC1A) enhances expression of its own gene in mouse (Jager et al.2007) and in rat hepatocytes (Lin et al. 2003)
As inferred from mouse homologs in liver (Herzig et al. 2001) and brown adipose tissue (Cao et al. 2004), phosphorylated CREB enhances expression of PPARGC1A (PGC-1alpha) (Handschin et al. 2003, Yoshioka et al. 2009). CRTC proteins (TORC proteins) coactivate the activation by CREB (Wu et al. 2006). CREB is phosphorylated in response to cAMP
As inferred from mouse, MEF2C or MEF2D with PGC-1alpha activate expression of PGC-1alpha (Handschin et al. 2003).
NR1D1 (REV-ERBA) binds heme and the promoter of the PGC-1alpha (PPARGC1A) gene (Wu et al. 2009). The REV-ERBA:heme complex recruits the corepressors NCoR and HDAC3 and represses transcription (Wu et al. 2009). PPARGC1A coactivates transcription by transcription factors to regulate genes such as PPARA, which is involved in mitochondrial biogenesis and energy metabolism (reviewed in .Desvergne and Wahli 1999, Sun et al. 2025).
As inferred from mouse, phosphorylated ATF2 binds the PGC-1alpha promoter and enhances expression (Cao et al. 2004, Akimoto et al. 2005, Wright et al. 2007, Akimoto et al. 2008). Intracellular calcium acting via p38 MAPK is believed to activate (phosphorylate) ATF2.
Where:
  MEF2C,D:PPARGC1A = complex of MEF2C,D, PPARGC1A
  MEF2C,D = any of MEF2C, MEF2D
  p-PPARGC1A = any of p-T178,S539-PPARGC1A, p-T263,S266,T299-PPARGC1A
  p-T178,S539-PPARGC1A: with O-phospho-L-threonine at 178, O-phospho-L-serine at 539
  p-T263,S266,T299-PPARGC1A: with O-phospho-L-threonine at 263, O-phospho-L-serine at 266, O-phospho-L-threonine at 299
  p-S133-CREB1:CRTC1,2,3:PPARGC1A gene = complex of PPARGC1A gene, p-S133-CREB1, CRTC1,2,3
  p-S133-CREB1: with O-phospho-L-serine at 133
  CRTC1,2,3 = any of CRTC1, CRTC2, CRTC3
  p-T69,T71-ATF2: with O-phospho-L-threonine at 71, O-phospho-L-threonine at 69
References, PMID: 10713165, 10529898, 12563009, 10643692, 39513608
Follows, from another pathway: CaMK4 phosphorylates CREB1 (in Transcriptional activation of mitochondrial biogenesis)
Leads on, in another pathway, to: Expression of ESRRA (ERR1, ERRalpha) (in Transcriptional activation of mitochondrial biogenesis); RORA,B,C, EP300, PPARGC1A, NRIP1 bind BMAL1 (ARNTL) gene (in Expression of BMAL (ARNTL), CLOCK, and NPAS2); RORA,C and coactivators bind the CLOCK gene (in Expression of BMAL (ARNTL), CLOCK, and NPAS2); Expression of PERM1 (in Transcriptional activation of mitochondrial biogenesis); RORA,C and coactivators bind the NR1D1 (REV-ERBA) gene (in RORA,B,C and NR1D1 (REV-ERBA) regulate gene expression); Expression of SIRT3 (in Transcriptional activation of mitochondrial biogenesis)

18. NR1D1 (REV-ERBA) binds heme, the NPAS2 gene, and recruits corepressors
Equation: NCOR1 + NPAS2 gene + NR1D1 + HDAC3 + ferriheme b -> NR1D1:heme:Corepressors:NPAS2 gene
Compartment: nucleoplasm
NR1D1 (REV-ERBA) binds the promoter of the NPAS2 gene and recruits corepressors to repress transcription (Crumbley et al. 2010). Recruitment of repressors appears to depend on the binding of heme by NR1D1.
Where:
  NR1D1:heme:Corepressors:NPAS2 gene = complex of NPAS2 gene, NR1D1 (REV-ERBA):heme:Corepressor
References, PMID: 20817722

19. NPAS2 gene produces NPAS2
Equation: NPAS2 gene [nucleoplasm] -> NPAS2 [cytosol]
Positive regulators: RORA:EP300:NPAS2 gene [nucleoplasm] | PPARA:RXRA Coactivator complex [nucleoplasm]
Inhibited by: NR1D1:heme:Corepressors:NPAS2 gene [nucleoplasm]
The NPAS2 gene is transcribed to yield mRNA and the mRNA is transcribed to yield NPAS2 protein (Zhou et al. 1997, Matsumura et al. 2013, also inferred from mouse homologs). Transcription of NPAS2 is enhanced by the RORA:coactivator complex and repressed by the NR1D1:corepressor complex (REV-ERBA:corepressor complex).
ROR-alpha (RORA) binds the promoter of the NPAS2 gene and enhances transcription (Matsumura et al. 2013, and inferred from mouse homologs). RORA binds ROR response elements (RRE, RORE) and recruits the coactivators PGC-1alpha (PPARGC1A) and p300 (EP300, a histone acetylase) (inferred from mouse homologs).
Where:
  RORA:EP300:NPAS2 gene = complex of NPAS2 gene, RORA, EP300
  PPARA:RXRA Coactivator complex = complex of Activated PPARA:RXRA, TBL1X, TBL1XR1, Coactivators of PPARalpha
  Activated PPARA:RXRA = complex of PPARA:fatty acid (Activated PPARA), RXRA, Peroxisome Proliferator Receptor Element (PPRE)
  PPARA:fatty acid (Activated PPARA) = complex of Ligands of PPARA, PPARA
  Ligands of PPARA = any of ALA, AA, EPA, LINA, Palm
  ALA = alpha-linolenic acid
  AA = arachidonate
  EPA = all-cis-5,8,11,14,17-icosapentaenoate
  LINA = linoleic acid
  Palm = hexadecanoate
  Coactivators of PPARalpha = any of CREBBP, CARM1, MED1, NCOA1, NCOA2, NCOA6, HELZ2, SMARCD3, TGS1, CHD9, BIL
  BIL = bilirubin(2-)
References, PMID: 24196956, 9012850
Follows, from another pathway: Fatty acid ligands activate PPARA (in Regulation of lipid metabolism by PPARalpha); RORA and EP300 bind NPAS2 gene (in Expression of BMAL (ARNTL), CLOCK, and NPAS2)

20. NR1D1 (REV-ERBA) binds heme, the CLOCK gene, and recruits corepressors
Equation: NCOR1 + CLOCK gene + NR1D1 + HDAC3 + ferriheme b -> NR1D1:heme:Corepressors:CLOCK gene
Compartment: nucleoplasm
NR1D1 (REV-ERBA) binds the promoter of the CLOCK gene and recruits corepressors to repress transcription (Crumbley and Burris 2011). Recruitment of repressors appears to depend on the binding of heme by NR1D1.
Where:
  NR1D1:heme:Corepressors:CLOCK gene = complex of CLOCK gene, NR1D1 (REV-ERBA):heme:Corepressor
References, PMID: 21479263

21. Expression of CLOCK
Equation: CLOCK gene [nucleoplasm] -> CLOCK [cytosol]
Positive regulators: SIRT1 [nucleoplasm] | RAI1 [nucleoplasm]
Inhibited by: NR1D1:heme:Corepressors:CLOCK gene [nucleoplasm]
The CLOCK gene is transcribed to yield mRNA and the mRNA is translated to yield CLOCK protein (Steeves et al. 1999, Ueda et al. 2005, also inferred from mouse homologs). Transcription of CLOCK is repressed by REV-ERBA. The promoter of CLOCK contains an RRE element that may bind REV-ERBA and RORA.
Inferred from mouse homologs, RAI1 increases transcription of the CLOCK gene (Williams et al. 2012).
References, PMID: 15665827, 10198158

22. NR1D1 (REV-ERBA) binds heme, the NR1D1 gene, and recruits corepressors
Equation: NCOR1 + NR1D1 + HDAC3 + ferriheme b + NR1D1 gene -> NR1D1:heme:Corepressors:NR1D1 gene
Compartment: nucleoplasm
NR1D1 (REV-ERBA) binds its own promoter and represses its own expression (Adelmant et al. 1996).
References, PMID: 8622974
Leads on, in another pathway, to: RORA,C positively regulate expression and NR1D1 negatively regulates expression of NR1D1 (REV-ERBA) (in RORA,B,C and NR1D1 (REV-ERBA) regulate gene expression)

23. H2O2 oxidises ferrohemoglobin to MetHb
Equation: 4 H2O2 + ferrohemoglobin -> 4 hydroxide + MetHb + 4 hydroxyl
Compartment: extracellular region
Inhibited by: COHb
Extracellular ferrous (Fe2+) hemoglobin (FeHM) is readily oxidized into methemoglobin (MetHb) in the presence of reactive oxygen species (ROS) like hydrogen peroxide (H2O2) (Gouveia et al, 2017; Sadrzadeh et al, 1984).
Carbon monoxide (CO) tightly binds to free ferrohemoglobin, preventing its oxidation to methemoglobin by reactive oxygen species. The reaction is fast and quickly removes CO from the local environment if free hemoglobin is present (Cera et al, 1987; Sher et al, 2012).
Where:
  ferrohemoglobin = complex of 2 Hemoglobin alpha:ferroheme b, 2 Hemoglobin beta:ferroheme b
  Hemoglobin alpha:ferroheme b = complex of heme, HBA1
  Hemoglobin beta:ferroheme b = complex of heme, HBB
  MetHb = complex of 2 Hemoglobin beta:ferriheme b, 2 Hemoglobin alpha:ferriheme b
  Hemoglobin beta:ferriheme b = complex of FeHM, HBB
  Hemoglobin alpha:ferriheme b = complex of FeHM, HBA1
  COHb = complex of CO, ferrohemoglobin
  CO = carbon monoxide
References, PMID: 6094553, 19968714
Followed by: step 24
Leads on, in another pathway, to: H2O2 reduces MetHb (in Cytoprotection by HMOX1)

24. MetHb releases ferriheme
Equation: MetHb -> FeHM + 2 ApoHb
Compartment: extracellular region
Methemoglobin (MetHb) is highly unstable, releasing free ferriheme (FeHM). The hydrophobic ferriheme, if not scavenged by serum proteins, rapidly intercalates into the plasma membrane of surrounding cells, catalyzing lipid oxidation (Balla et al, 1993).
Where:
  ApoHb = complex of HBA1, HBB
References, PMID: 8415693
Followed by: step 25
Leads on, in another pathway, to: Hemopexin binds Hemes (in Scavenging of heme from plasma)

25. FeHM oxidises LDL,HDL
Equation: LDL,HDL + FeHM -> heme + oxidized LDL,HDL
Compartment: extracellular region
Free heme initially binds to the lipoproteins LDL and HDL which are highly susceptible to oxidation by ferriheme (FeHM). The half-life of the heme:lipoprotein complex is longer than 20 sec. Heme is then transferred to the antioxidants albumin and hemopexin (Miller and Shaklai, 1999; Jeney et al, 2002)
Where:
  LDL,HDL = any of LDL, discoidal HDL, spherical HDL
  LDL = complex of APOB(28-4563), 1500 CHEST, 690 PL, 170 TAGs, 670 CHOL
  CHEST = cholesteryl ester
  PL = phospholipid
  TAGs = triglyceride
  CHOL = cholesterol
  discoidal HDL = complex of 2 APOA1(25-267), 25 PL, 10 CHOL
  spherical HDL = complex of 160 CHEST, 4 APOA1(25-267), 140 PL, 20 TAGs, 40 CHOL
  oxidized LDL,HDL = any of oxidized LDL, oxidized pre-beta HDL, oxidized spherical HDL
  oxidized LDL = complex of APOB(28-4563), 1500 CHEST, oxidised phospholipid, 689 PL, 170 TAGs, 670 CHOL
  oxidized pre-beta HDL = complex of oxidised phospholipid, 2 APOA1(25-267), 24 PL, 10 CHOL
  oxidized spherical HDL = complex of 160 CHEST, oxidised phospholipid, 4 APOA1(25-267), 139 PL, 20 TAGs, 40 CHOL
References, PMID: 12130498, 10381560
Leads on, in another pathway, to: Hemopexin binds Hemes (in Scavenging of heme from plasma)

Genes (47): APOA1, APOB, ATF2, BACH1, BMAL1, CARM1, CHD9, CLEC1B, CLOCK, CREB1, CREBBP, CRTC1, CRTC2, CRTC3, EP300, HBA1, HBB, HDAC3, HELZ2, HMOX1, LY96, MAFK, MED1, MEF2C, MEF2D, NCOA1, NCOA2, NCOA6, NCOR1, NFE2L2, NPAS2, NR1D1, NRIP1, PGRMC2, PPARA, PPARGC1A, RAI1, RORA, RXRA, SIRT1, SLC46A1, SMARCD3, TBL1X, TBL1XR1, TGS1, TLR4, XPO1